FMN1 (SGD:S000002644)
GO-CAM causal activity model. Organism: Saccharomyces cerevisiae S288C.

Annotated activities:
- FMN1 acts in FMN biosynthetic process [PMID 10887197]
- FMN1 has riboflavin kinase activity [PMID 10887197]
Other statements:
- FMN1 (located in intracellular membrane-bounded organelle) [PMID 10887197]
- FMN1 (located in mitochondrial inner membrane) [PMID 10887197]